IgA2 - Ig lambda 2 immunoglobulin complex, constant regions
Organism: Homo sapiens
Complex Portal accession: CPX-6964
Also called: IgA antibody complex
Assembly: Heterotetramer

Membrane-bound or secreted glycoprotein produced by B lymphocytes. In the recognition phase of humoral immunity, the membrane-bound immunoglobulins serve as receptors which, upon binding of a specific antigen, trigger the clonal expansion and differentiation of B lymphocytes into immunoglobulin-secreting plasma cells. Secreted immunoglobulins (also known as antibodies) mediate the effector phase of humoral immunity, which results in the elimination of bound antigens. IgA is the major immunoglobulin class in body secretions such as saliva and breast milk and protects mucosal surfaces from toxins, virus and bacteria by direct neutralization or by prevention of binding to the mucosal surface. Predominantly a monomer in serum, secretory IgA, is a dimer (sometimes trimer and tetramer) associated with a J-chain (P01591) and another polypeptide chain, the secretory component polymeric Ig receptor, PIGR (P01833-PRO_0000014901).

Properties: Immunoglobulins consist of two heavy (H) and two light (L) chain subunits. All subunits both contain extracellular constant and variable domains; the variable domains are omitted from this entry as they are unique to each B cell. The antigen binding site is formed by three regions of sequence variability (the complementarity determining regions, or CDRs) of one heavy chain pairing with the three CDRs of its associated light chain. The variable domains are assembled by a process called V-(D)-J rearrangement and can then be subjected to somatic hypermutations which, after exposure to antigen and selection, allow affinity maturation for a particular antigen. Thus, each immunoglobulin has two antigen binding sites with remarkable affinity for a specific antigen. The CH3 domains of IgA have short tailpieces to which the J-chain binds via disulfide bonds whilst the secretory component is disulfide bonded to one of the CH2 domains of the dimer.

Gene Ontology: plasma membrane (GO:0005886); extracellular space (GO:0005615); adaptive immune response (GO:0002250); antigen binding (GO:0003823); immunoglobulin receptor binding (GO:0034987); B cell receptor signaling pathway (GO:0050853); IgA immunoglobulin complex (GO:0071745)

Components:
IGHA2 (Immunoglobulin heavy constant alpha 2, UniProt P01877), 2 copies
UniProt P0CG05, 2 copies

Reactome: R-HSA-1479277
Evidence: biological system reconstruction evidence based on inference from background scientific knowledge used in manual assertion (ECO:0005547)
References: PMID 20176268